Pathway figure: Material Cues as Potent Regulators of Epigenetics and Stem Cell Function
Paper: Material Cues as Potent Regulators of Epigenetics and Stem Cell Function. Spencer W. Crowder, et al. Cell Stem Cell. ;18(1):39-52. PMC5409508, Figure 2
Possible Homo sapiens genes, matched automatically to the figure's text: MTOR, TW, RHO

Caption: Extrinsic cues can be divided into three general categories: (A) Direct application of mechanical forces, such as shear stress and mechanical strain are relatively well-characterized examples of how biophysical signals from the microenvironment activate specific signaling pathways and alter the epigenetic status. Shear stress is transduced through multiple mechanisms, and a few key examples listed here include voltage-gated ion channels, G protein-coupled receptors (GPCRs), and cell adhesion molecules such as cadherins and platelet-endothelial cell adhesion molecule (PECAM). These sensors activate classical elements such as the MAPK pathway, which leads to the nuclear translocation of ERK1/2 and p38 to act on downstream target genes, and activation of PI3K and PKA. Mechanical strain sensing involves a myriad of receptor tyrosine kinases as well as the Wnt receptor, Frizzled, and an array of integrins. These extracellular mediators can activate the PI3K/AKT pathway, which stimulates mTOR activity. (B) Conventional biological stimuli include cell-ECM and cell-cell interactions, and receptor patterning/clustering. These events exhibit a feedback response: the cell receives specific input from one of these effectors, and in turn changes the signal by altering the composition or organization of the ECM or responds with an additional signal to a neighboring cell and propagating the message into something dynamic. Cell-ECM interactions are dominated by integrins at the cell surface that exert their effect directly on the nucleus via cytoskeletal filaments. Cell-cell interactions act in a similar manner but also include cell adhesion molecules such as cadherins. Receptor patterning occurs naturally in the sense that the spatial distribution of signaling or adhesion molecules affects cell behavior. In a synthetic system, receptors such as Ephrin-B2 can be encouraged to cluster by presenting the ligand at varying density along a physically-linked backbone, which stimulates a stronger response than a single ligand alone; in this case, Ephrin-B2 stimulates the stabilization and nuclear translocation of β-catenin. (C) Physical material properties at the macro, micro and nano scales include surface topography, cell adhesion and shape, and substrate stiffness. Topography of the material surface, such as the distribution and regularity of nanopit spacing, activates signaling pathways such as JNK and Erk1/2 and affects cytoskeletal tension. Cell adhesion and shape can be controlled by altering the adhesive sites on a synthetic substrate. This effect regulates cell fate decisions in hMSCs through the Rho/ROCK pathway, which is necessary for the activity of the YAP and TAZ transcription factors. Finally, the physical stiffness of the extracellular substrate heavily influences cell behaviors, such as fate decisions, and this signal is also transduced through YAP/TAZ and the actin cytoskeleton.
